Pramipexole
Mus musculus, Comparative Toxicogenomics Database, MeSH D000077487

Effects on cell and tissue processes:
- Pramipexole inhibits the reaction [1-Methyl-4-phenyl-1,2,3,6-tetrahydropyridine results in increased negative regulation of locomotion involved in locomotory behavior], in Musculoskeletal System (PMID 35104500)
- Pramipexole inhibits the reaction [1-Methyl-4-phenyl-1,2,3,6-tetrahydropyridine results in decreased neuron projection maintenance], in Corpus Striatum, Dopaminergic Neurons, Axons (PMID 35104500)
- Pramipexole inhibits the reaction [1-Methyl-4-phenyl-1,2,3,6-tetrahydropyridine results in increased positive regulation of neuron death], in Substantia Nigra, Dopaminergic Neurons (PMID 35104500)
- [Atrazine affects thiazole metabolic process] which results in decreased abundance of Pramipexole, in Liver (PMID 33485040)
